RIG-I signalling pathway
Curating the innate immunity interactome. David J Lynn, et al. BMC Syst Biol. 2010;4:117-117. PMC2936296, F2

The RIG-I signalling pathway. A) KEGG pathway diagram of the RIG-I pathway. B) A network of all InnateDB annotated molecular interactions between components of the RIG-I pathway highlights the additional level of complexity that is not conveyed in the KEGG diagram. Edges coloured red represent phosphorylation interactions; edges coloured blue represent protein-DNA interactions. C) A network of all InnateDB annotated molecular interactions between components of the RIG-I pathway and all other annotated interaction partners reveals the potential for cross-talk between RIG-I pathway components and many other molecules and pathways. Networks were constructed using InnateDB (http://www.innatedb.com/batchSearchInit.jsp) and were visualised in Cytoscape 2.6.3 using the Cerebral plugin.

Automatic matches of the figure's words to Homo sapiens gene names (unchecked): MAK, TH, TEK, MAVS, TRA, ATG12, RALA, RELA, MAF
